MNXR160553: Phosphatidylglycerol sn-2 palmitoyl delta 3 desaturase (16:0/16:1(3E)) chloroplast

Reaction: Phosphatidylglycerol(16:0/16:1(3E)) (MNXM1093939) + 2 an oxidized ferredoxin [iron-sulfur] cluster (MNXM178) + 2 H2O (WATER) = 2 a reduced ferredoxin [iron-sulfur] cluster (MNXM169) + dipalmitoyl phosphatidylglycerol (MNXM734041) + O2 (MNXM735438)
Not balanced or not checked.
Compounds:
- Phosphatidylglycerol(16:0/16:1(3E)) (MNXM1093939; biggM:pg1601613E)
- an oxidized ferredoxin [iron-sulfur] cluster (MNXM178; metacycM:Oxidized-ferredoxins), Fe2S2*8, charge 2, SMILES [*][*][Fe+3]1([*][*])[S-2][Fe+3]([*][*])([*][*])[S-2]1
- H2O (WATER; mnx:WATER), H2O, charge 0, SMILES [H]O[H]
- a reduced ferredoxin [iron-sulfur] cluster (MNXM169; metacycM:Reduced-ferredoxins), Fe2S2*8, charge 1, SMILES [*][*][Fe+2]1([*][*])[S-2][Fe+3]([*][*])([*][*])[S-2]1
- dipalmitoyl phosphatidylglycerol (MNXM734041; chebi:60724), C38H75O10P, charge 0, SMILES CCCCCCCCCCCCCCCC(=O)OCC(COP(=O)(O)OCC(O)CO)OC(=O)CCCCCCCCCCCCCCC
- O2 (MNXM735438; chebi:15379), O2, charge 0, SMILES O=O

The same reaction in each source database:
- BiGG PGD3TDS_PALM_HDE3T_h (Phosphatidylglycerol sn-2 palmitoyl delta 3 desaturase (16:0/16:1(3E)) chloroplast): 2 Oxidized ferredoxin + 2 H2O H2O + Phosphatidylglycerol(16:0/16:1(3E)) = 2 Reduced ferredoxin + 2 H+ + O2 O2 + Phosphatidylglycerol (dihexadecanoyl, n-C16:0)
